A KEGG ortholog group

## Functional classification
  KEGG Orthology (KO) > Not Included in Pathway or Brite > Unclassified: metabolism > Energy metabolism

Name of this ortholog: dissimilatory sulfite reductase related protein
KEGG ortholog K23077
Symbol: dsrC

## Cross-references
  COG: COG2920

## References
  Oliveira TF et al. The crystal structure of Desulfovibrio vulgaris dissimilatory sulfite reductase bound to DsrC provides novel insights into the mechanism of sulfate respiration. J Biol Chem 283:34141-9 (2008) doi:10.1074/jbc.M805643200
  Venceslau SS et al. The "bacterial heterodisulfide" DsrC is a key protein in dissimilatory sulfur metabolism. Biochim Biophys Acta 1837:1148-64 (2014) doi:10.1016/j.bbabio.2014.03.007
